BCell module
AsthmaMap. Organism: Homo sapiens.

Influences (the arrows give direction, not sign):
1. IL4 [B cell:extracellular] -> IL2RG; IL4R [B cell:extracellular]
2. IL4 [B cell:extracellular] -> IL2RG; IL4R; IL13RA1 [B cell:membrane]
3. IL2RG; IL4R [B cell:extracellular] -> IRS1 [B cell:cytosol]
4. IL2RG; IL4R [B cell:extracellular] -> IRS2 [B cell:cytosol]
5. IL2RG; IL4R [B cell:extracellular] -> JAK1 [B cell:cytosol]
6. IL2RG; IL4R [B cell:extracellular] -> JAK3 [B cell:cytosol]
7. IL2RG; IL4R [B cell:extracellular] -> SHC1 [B cell:cytosol]
8. IRS1 [B cell:cytosol] -> GRB2 [B cell:cytosol]
9. IRS1 [B cell:cytosol] -> PIK3R2;PIK3R1;PIK3R3 [B cell:cytosol]
10. GRB2 [B cell:cytosol] -> SOS1;SOS2 [B cell:cytosol]
11. SOS1;SOS2 [B cell:cytosol] -> HRAS [B cell:cytosol]
12. HRAS [B cell:cytosol] -> Ras family GTPases in kinase cascades [B cell:cytosol]
13. HRAS [B cell:cytosol] -> RAF1 [B cell:cytosol]
14. Ras family GTPases in kinase cascades [B cell:cytosol] -> MAPK1; MAPK3 [B cell:cytosol]
15. MAPK1; MAPK3 [B cell:cytosol] -> BCL6 [B cell:nucleus]
16. MAPK1; MAPK3 [B cell:cytosol] -> EGR1 [B cell:nucleus]
17. MAPK1; MAPK3 [B cell:cytosol] -> ELK1 [B cell:nucleus]
18. MAPK1; MAPK3 [B cell:cytosol] -> CEBPB [B cell:nucleus]
19. MAPK1; MAPK3 [B cell:cytosol] -> SPHK1 [B cell:cytosol]
20. MAPK1; MAPK3 [B cell:cytosol] -> MYC [B cell:nucleus]
21. MAPK1; MAPK3 [B cell:cytosol] -> RPS6KA1 [B cell:cytosol]
22. ELK1 [B cell:nucleus] -> COL1A2 [B cell:cytosol]
23. COL1A2 [B cell:cytosol] -> Fibrosis [B cell:cytosol]
24. CEBPB [B cell:nucleus] -> STAT1; STAT2; IRF9 [B cell:nucleus]
25. STAT1; STAT2; IRF9 [B cell:nucleus] -> ICAM1 [B cell:cytosol]
26. STAT1; STAT2; IRF9 [B cell:nucleus] -> IRF1 [B cell:nucleus]
27. STAT1; STAT2; IRF9 [B cell:nucleus] -> EIF2AK2 [B cell:cytosol]
28. STAT1; STAT2; IRF9 [B cell:nucleus] -> SMAD7 [B cell:nucleus]
29. STAT1; STAT2; IRF9 [B cell:nucleus] -> MYC [B cell:nucleus]
30. STAT1; STAT2; IRF9 [B cell:nucleus] -> CDKN1A [B cell:cytosol]
31. STAT1; STAT2; IRF9 [B cell:nucleus] -> ALOX15 [B cell:cytosol]
32. ICAM1 [B cell:cytosol] -> Germinal center formation [B cell:cytosol]
33. ICAM1 [B cell:cytosol] -> Immunological synapse formation [B cell:cytosol]
34. ICAM1 [B cell:cytosol] -> Cell adhesion [B cell:cytosol]
35. Immunological synapse formation [B cell:cytosol] -> Immune response [B cell:cytosol]
36. IRF1 [B cell:nucleus] -> SOCS1 [B cell:cytosol]
37. SOCS1 [B cell:cytosol] -> JAK1 [B cell:cytosol]
38. SOCS1 [B cell:cytosol] -> JAK2 [B cell:cytosol]
39. JAK1 [B cell:cytosol] -> STAT1; STAT2; IRF9 [B cell:nucleus]
40. JAK1 [B cell:cytosol] -> PLCG1; PLCG2 [B cell:cytosol]
41. JAK1 [B cell:cytosol] -> STAT3 [B cell:nucleus]
42. JAK1 [B cell:cytosol] -> STAT5A; STAT5B [B cell:nucleus]
43. JAK1 [B cell:cytosol] -> STAT6 [B cell:nucleus]
44. JAK1 [B cell:cytosol] -> IRS1 [B cell:cytosol]
45. JAK1 [B cell:cytosol] -> IRS2 [B cell:cytosol]
46. JAK1 [B cell:cytosol] -> PTPN11 [B cell:cytosol]
47. JAK1 [B cell:cytosol] -> INPP5D [B cell:cytosol]
48. PLCG1; PLCG2 [B cell:cytosol] -> 1,2-Diacyglycerol [B cell:cytosol]
49. PLCG1; PLCG2 [B cell:cytosol] -> IP3 [B cell:cytosol]
50. PLCG1; PLCG2 [B cell:cytosol] -> IRS2 [B cell:cytosol]
51. 1,2-Diacyglycerol [B cell:cytosol] -> PRKCB [B cell:cytosol]
52. 1,2-Diacyglycerol [B cell:cytosol] -> PRKCA [B cell:cytosol]
53. 1,2-Diacyglycerol [B cell:cytosol] -> PRKCD [B cell:cytosol]
54. 1,2-Diacyglycerol [B cell:cytosol] -> PRKCE [B cell:cytosol]
55. PRKCB [B cell:cytosol] -> CARD11 [B cell:cytosol]
56. CARD11 [B cell:cytosol] -> BCL10 [B cell:cytosol]
57. CARD11 [B cell:cytosol] -> MALT1 [B cell:cytosol]
58. BCL10 [B cell:cytosol] -> IKBKG [B cell:cytosol]
59. BCL10 [B cell:cytosol] -> MAP3K7 [B cell:cytosol]
60. IKBKG [B cell:cytosol] -> CHUK;IKBKB [B cell:cytosol]
61. CHUK;IKBKB [B cell:cytosol] -> NFKBIA; NFKBIB; NFKBIE [B cell:nucleus]
62. NFKBIA; NFKBIB; NFKBIE [B cell:nucleus] -> RELA;REL; NFKB1;RELB; NFKB2 [B cell:nucleus]
63. RELA;REL; NFKB1;RELB; NFKB2 [B cell:nucleus] -> TNFAIP3 [B cell:cytosol]
64. RELA;REL; NFKB1;RELB; NFKB2 [B cell:nucleus] -> BCL2L1 [B cell:cytosol]
65. RELA;REL; NFKB1;RELB; NFKB2 [B cell:nucleus] -> FCER2 [B cell:cytosol]
66. RELA;REL; NFKB1;RELB; NFKB2 [B cell:nucleus] -> CD80 [B cell:cytosol]
67. RELA;REL; NFKB1;RELB; NFKB2 [B cell:nucleus] -> CD86 [B cell:cytosol]
68. RELA;REL; NFKB1;RELB; NFKB2 [B cell:nucleus] -> PTGS2 [B cell:cytosol]
69. RELA;REL; NFKB1;RELB; NFKB2 [B cell:nucleus] -> ICAM1 [B cell:cytosol]
70. RELA;REL; NFKB1;RELB; NFKB2 [B cell:nucleus] -> IL6 [B cell:cytosol]
71. RELA;REL; NFKB1;RELB; NFKB2 [B cell:nucleus] -> CXCL8 [B cell:cytosol]
72. RELA;REL; NFKB1;RELB; NFKB2 [B cell:nucleus] -> CFLAR [B cell:cytosol]
73. RELA;REL; NFKB1;RELB; NFKB2 [B cell:nucleus] -> Cell growth [B cell:cytosol]
74. RELA;REL; NFKB1;RELB; NFKB2 [B cell:nucleus] -> Cell survival [B cell:cytosol]
75. RELA;REL; NFKB1;RELB; NFKB2 [B cell:nucleus] -> CCL11 [B cell:cytosol]
76. RELA;REL; NFKB1;RELB; NFKB2 [B cell:nucleus] -> GATA3 [B cell:nucleus]
77. RELA;REL; NFKB1;RELB; NFKB2 [B cell:nucleus] -> IGHE [B cell:cytosol]
78. RELA;REL; NFKB1;RELB; NFKB2 [B cell:nucleus] -> IGHG1 [B cell:cytosol]
79. TNFAIP3 [B cell:cytosol] -> Immune response [B cell:cytosol]
80. BCL2L1 [B cell:cytosol] -> Regulation of Apoptosis by Mitochondrial Proteins [B cell:cytosol]
81. Regulation of Apoptosis by Mitochondrial Proteins [B cell:cytosol] -> Anti-apoptosis [B cell:cytosol]
82. Regulation of Apoptosis by Mitochondrial Proteins [B cell:cytosol] -> Cell survival [B cell:cytosol]
83. FCER2 [B cell:cytosol] -> Immune response [B cell:cytosol]
84. FCER2 [B cell:cytosol] -> Inflammation [B cell:cytosol]
85. CD80 [B cell:cytosol] -> CD28 signaling [B cell:cytosol]
86. CD28 signaling [B cell:cytosol] -> Immune response [B cell:cytosol]
87. CD86 [B cell:cytosol] -> CD28 signaling [B cell:cytosol]
88. PTGS2 [B cell:cytosol] -> Prostagladin 2 biosynthesis and metabolism FM [B cell:cytosol]
89. Prostagladin 2 biosynthesis and metabolism FM [B cell:cytosol] -> Immune response [B cell:cytosol]
90. IL6 [B cell:cytosol] -> Germinal center formation [B cell:cytosol]
91. IL6 [B cell:cytosol] -> IL-6 signaling pathway [B cell:cytosol]
92. IL-6 signaling pathway [B cell:cytosol] -> Immune response [B cell:cytosol]
93. CXCL8 [B cell:cytosol] -> Immune response [B cell:cytosol]
94. CCL11 [B cell:cytosol] -> Inflammation [B cell:cytosol]
95. IGHE [B cell:cytosol] -> Inflammation [B cell:cytosol]
96. MAP3K7 [B cell:cytosol] -> CHUK;IKBKB [B cell:cytosol]
97. MAP3K7 [B cell:cytosol] -> IKBKG [B cell:cytosol]
98. MALT1 [B cell:cytosol] -> CARD11 [B cell:cytosol]
99. MALT1 [B cell:cytosol] -> IKBKG [B cell:cytosol]
100. MALT1 [B cell:cytosol] -> MAP3K7 [B cell:cytosol]
101. PRKCA [B cell:cytosol] -> AFAP1 [B cell:cytosol]
102. PRKCA [B cell:cytosol] -> SRC [B cell:cytosol]
103. AFAP1 [B cell:cytosol] -> SRC [B cell:cytosol]
104. SRC [B cell:cytosol] -> STAT1; STAT2; IRF9 [B cell:nucleus]
105. PRKCD [B cell:cytosol] -> STAT1; STAT2; IRF9 [B cell:nucleus]
106. PRKCD [B cell:cytosol] -> STAT3 [B cell:nucleus]
107. PRKCD [B cell:cytosol] -> IGHE [B cell:cytosol]
108. PRKCD [B cell:cytosol] -> Tenascin-C [B cell:cytosol]
109. STAT3 [B cell:nucleus] -> FCER2 [B cell:cytosol]
110. STAT3 [B cell:nucleus] -> ICAM1 [B cell:cytosol]
111. STAT3 [B cell:nucleus] -> IRF1 [B cell:nucleus]
112. STAT3 [B cell:nucleus] -> ALOX15 [B cell:cytosol]
113. ALOX15 [B cell:cytosol] -> Inflammation [B cell:cytosol]
114. Tenascin-C [B cell:cytosol] -> Fibrosis [B cell:cytosol]
115. PRKCE [B cell:cytosol] -> Tenascin-C [B cell:cytosol]
116. IP3 [B cell:cytosol] -> ITPR1; ITPR2; ITPR3 [B cell:endoplasmic reticulum]
117. ITPR1; ITPR2; ITPR3 [B cell:endoplasmic reticulum] -> Ca('2+) [B cell:cytosol]
118. Ca('2+) [B cell:cytosol] -> CALM1; CALM2; CALM3 [B cell:cytosol]
119. Ca('2+) [B cell:cytosol] -> PRKCB [B cell:cytosol]
120. CALM1; CALM2; CALM3 [B cell:cytosol] -> PPP3CA; PPP3CB; PPP3CC [B cell:cytosol]
121. CALM1; CALM2; CALM3 [B cell:cytosol] -> CAMK2A; CAMK2B; CAMK2D;CAMK2G [B cell:cytosol]
122. CALM1; CALM2; CALM3 [B cell:cytosol] -> ADCY1 [B cell:cytosol]
123. PPP3CA; PPP3CB; PPP3CC [B cell:cytosol] -> NFATC2 [B cell:nucleus]
124. CAMK2A; CAMK2B; CAMK2D;CAMK2G [B cell:cytosol] -> STAT1; STAT2; IRF9 [B cell:nucleus]
125. ADCY1 [B cell:cytosol] -> Cyclic AMP [B cell:cytosol]
126. ADCY1 [B cell:cytosol] -> Pyrophosphate [B cell:cytosol]
127. Cyclic AMP [B cell:cytosol] -> Inhibition of oxygen and reactive oxygen species production [B cell:cytosol]
128. IRS2 [B cell:cytosol] -> PIK3R2;PIK3R1;PIK3R3 [B cell:cytosol]
129. IRS2 [B cell:cytosol] -> GRB2 [B cell:cytosol]
130. PIK3R2;PIK3R1;PIK3R3 [B cell:cytosol] -> PIK3CB; PIK3CD; PIK3CA [B cell:cytosol]
131. PIK3R2;PIK3R1;PIK3R3 [B cell:cytosol] -> CDKN1B [B cell:cytosol]
132. PIK3CB; PIK3CD; PIK3CA [B cell:cytosol] -> PtdIns(3,4,5)P3 [B cell:cytosol]
133. PtdIns(3,4,5)P3 [B cell:cytosol] -> AKT1; AKT2; AKT3 [B cell:cytosol]
134. PtdIns(3,4,5)P3 [B cell:cytosol] -> BTK [B cell:cytosol]
135. PtdIns(3,4,5)P3 [B cell:cytosol] -> PDPK1 [B cell:cytosol]
136. PtdIns(3,4,5)P3 [B cell:cytosol] -> PtdIns(3,4)P2 [B cell:cytosol]
137. PtdIns(3,4,5)P3 [B cell:cytosol] -> PtdIns(4,5)P2 [B cell:cytosol]
138. PtdIns(3,4,5)P3 [B cell:cytosol] -> VAV1 [B cell:cytosol]
139. PtdIns(3,4,5)P3 [B cell:cytosol] -> VAV2 [B cell:cytosol]
140. PtdIns(3,4,5)P3 [B cell:cytosol] -> Intestinal epithelial permeability [B cell:cytosol]
141. PtdIns(3,4,5)P3 [B cell:cytosol] -> PRKCZ [B cell:cytosol]
142. AKT1; AKT2; AKT3 [B cell:cytosol] -> BAD [B cell:cytosol]
143. AKT1; AKT2; AKT3 [B cell:cytosol] -> GSK3B [B cell:cytosol]
144. AKT1; AKT2; AKT3 [B cell:cytosol] -> CHUK;IKBKB [B cell:cytosol]
145. AKT1; AKT2; AKT3 [B cell:cytosol] -> Regulation of EIF4F activity [B cell:cytosol]
146. AKT1; AKT2; AKT3 [B cell:cytosol] -> Smooth muscle contraction [B cell:cytosol]
147. AKT1; AKT2; AKT3 [B cell:cytosol] -> Tenascin-C [B cell:cytosol]
148. AKT1; AKT2; AKT3 [B cell:cytosol] -> AKT signaling [B cell:cytosol]
149. BAD [B cell:cytosol] -> BCL2L1 [B cell:mitochondria]
150. BAD [B cell:cytosol] -> BCL2 [B cell:mitochondria]
151. BCL2L1 [B cell:mitochondria] -> Regulation of Apoptosis by Mitochondrial Proteins [B cell:cytosol]
152. BCL2 [B cell:mitochondria] -> Regulation of Apoptosis by Mitochondrial Proteins [B cell:cytosol]
153. GSK3B [B cell:cytosol] -> AKT signaling [B cell:cytosol]
154. Regulation of EIF4F activity [B cell:cytosol] -> Regulation of translation [B cell:cytosol]
155. BTK [B cell:cytosol] -> BLNK [B cell:cytosol]
156. BTK [B cell:cytosol] -> PLCG1; PLCG2 [B cell:cytosol]
157. BLNK [B cell:cytosol] -> PLCG1; PLCG2 [B cell:cytosol]
158. BLNK [B cell:cytosol] -> SYK [B cell:cytosol]
159. SYK [B cell:cytosol] -> PLCG1; PLCG2 [B cell:cytosol]
160. SYK [B cell:cytosol] -> SHC1 [B cell:cytosol]
161. SHC1 [B cell:cytosol] -> GRB2 [B cell:cytosol]
162. SHC1 [B cell:cytosol] -> INPP5D [B cell:cytosol]
163. INPP5D [B cell:cytosol] -> PtdIns(3,4)P2 [B cell:cytosol]
164. INPP5D [B cell:cytosol] -> Cell proliferation [B cell:cytosol]
165. PtdIns(3,4)P2 [B cell:cytosol] -> AKT1; AKT2; AKT3 [B cell:cytosol]
166. PtdIns(3,4)P2 [B cell:cytosol] -> PDPK1 [B cell:cytosol]
167. PDPK1 [B cell:cytosol] -> AKT1; AKT2; AKT3 [B cell:cytosol]
168. PDPK1 [B cell:cytosol] -> PRKCB [B cell:cytosol]
169. PDPK1 [B cell:cytosol] -> RPS6KB1 [B cell:cytosol]
170. PDPK1 [B cell:cytosol] -> PRKCD [B cell:cytosol]
171. RPS6KB1 [B cell:cytosol] -> Regulation activity of EIF4F [B cell:cytosol]
172. RPS6KB1 [B cell:cytosol] -> AKT signaling [B cell:cytosol]
173. RPS6KB1 [B cell:cytosol] -> MTOR [B cell:cytosol]
174. Regulation activity of EIF4F [B cell:cytosol] -> Translation [B cell:cytosol]
175. MTOR [B cell:cytosol] -> AKT signaling [B cell:cytosol]
176. PtdIns(4,5)P2 [B cell:cytosol] -> 1,2-Diacyglycerol [B cell:cytosol]
177. PtdIns(4,5)P2 [B cell:cytosol] -> IP3 [B cell:cytosol]
178. PtdIns(4,5)P2 [B cell:cytosol] -> PtdIns(3,4,5)P3 [B cell:cytosol]
179. VAV1 [B cell:cytosol] -> CDC42 [B cell:cytosol]
180. CDC42 [B cell:cytosol] -> CDC42 in cellular processes [B cell:cytosol]
181. VAV2 [B cell:cytosol] -> RAC1 [B cell:cytosol]
182. RAC1 [B cell:cytosol] -> RAC1 in cellular processes [B cell:cytosol]
183. PRKCZ [B cell:cytosol] -> IGHE [B cell:cytosol]
184. CDKN1B [B cell:cytosol] -> Regulation of G1/S translation [B cell:cytosol]
185. Regulation of G1/S translation [B cell:cytosol] -> B cell proliferation [B cell:cytosol]
186. STAT6 [B cell:nucleus] -> ARG1 [B cell:cytosol]
187. STAT6 [B cell:nucleus] -> CCL17 [B cell:cytosol]
188. STAT6 [B cell:nucleus] -> CCL2 [B cell:cytosol]
189. STAT6 [B cell:nucleus] -> CCL23 [B cell:cytosol]
190. STAT6 [B cell:nucleus] -> FCER2 [B cell:cytosol]
191. STAT6 [B cell:nucleus] -> COL1A2 [B cell:cytosol]
192. STAT6 [B cell:nucleus] -> Chitinase 3L3 [B cell:cytosol]
193. STAT6 [B cell:nucleus] -> CCL11 [B cell:cytosol]
194. STAT6 [B cell:nucleus] -> CCL26 [B cell:cytosol]
195. STAT6 [B cell:nucleus] -> FOXJ1 [B cell:cytosol]
196. STAT6 [B cell:nucleus] -> HSD3B1 [B cell:cytosol]
197. STAT6 [B cell:nucleus] -> IGHE [B cell:cytosol]
198. STAT6 [B cell:nucleus] -> IGHG4 [B cell:cytosol]
199. STAT6 [B cell:nucleus] -> IL13RA2 [B cell:membrane]
200. STAT6 [B cell:nucleus] -> IL1RN [B cell:cytosol]
201. STAT6 [B cell:nucleus] -> RETNLB [B cell:cytosol]
202. STAT6 [B cell:nucleus] -> SERPINB3 [B cell:cytosol]
203. STAT6 [B cell:nucleus] -> SERPINB4 [B cell:cytosol]
204. STAT6 [B cell:nucleus] -> SOCS1 [B cell:nucleus]
205. STAT6 [B cell:nucleus] -> SPRR2B [B cell:cytosol]
206. STAT6 [B cell:nucleus] -> SCGB3A1 [B cell:cytosol]
207. STAT6 [B cell:nucleus] -> GATA3 [B cell:nucleus]
208. STAT6 [B cell:nucleus] -> IGHG1 [B cell:cytosol]
209. STAT6 [B cell:nucleus] -> SOCS1 [B cell:cytosol]
210. STAT6 [B cell:nucleus] -> IL2RG; IL4R; IL13RA1 [B cell:membrane]
211. ARG1 [B cell:cytosol] -> L-Ornithine [B cell:cytosol]
212. ARG1 [B cell:cytosol] -> Urea [B cell:cytosol]
213. L-Ornithine [B cell:cytosol] -> HCO(,3)('-) [B cell:cytosol]
214. L-Ornithine [B cell:cytosol] -> Putrescine [B cell:cytosol]
215. Putrescine [B cell:cytosol] -> Cell proliferation [B cell:cytosol]
216. CCL17 [B cell:cytosol] -> Inflammation [B cell:cytosol]
217. CCL2 [B cell:cytosol] -> Chemokines and adhesion [B cell:cytosol]
218. Chemokines and adhesion [B cell:cytosol] -> Immune response [B cell:cytosol]
219. CCL23 [B cell:cytosol] -> Inflammation [B cell:cytosol]
220. CCL26 [B cell:cytosol] -> Inflammation [B cell:cytosol]
221. HSD3B1 [B cell:cytosol] -> Steroid Hormone synthesis [B cell:cytosol]
222. IGHG4 [B cell:cytosol] -> Inflammation [B cell:cytosol]
223. IL13RA2 [B cell:membrane] -> IL13 [B cell:extracellular]
224. IL13 [B cell:extracellular] -> IL2RG; IL4R; IL13RA1 [B cell:membrane]
225. IL13 [B cell:extracellular] -> NOS2 [B cell:cytosol]
226. IL13 [B cell:extracellular] -> ODC1 [B cell:nucleus]
227. IL2RG; IL4R; IL13RA1 [B cell:membrane] -> JAK1 [B cell:cytosol]
228. IL2RG; IL4R; IL13RA1 [B cell:membrane] -> JAK2 [B cell:cytosol]
229. IL2RG; IL4R; IL13RA1 [B cell:membrane] -> TYK2 [B cell:cytosol]
230. IL2RG; IL4R; IL13RA1 [B cell:membrane] -> PTPN11 [B cell:cytosol]
231. IL2RG; IL4R; IL13RA1 [B cell:membrane] -> JAK3 [B cell:cytosol]
232. IL2RG; IL4R; IL13RA1 [B cell:membrane] -> SHC1 [B cell:cytosol]
233. IL2RG; IL4R; IL13RA1 [B cell:membrane] -> FES [B cell:cytosol]
234. JAK2 [B cell:cytosol] -> STAT3 [B cell:nucleus]
235. JAK2 [B cell:cytosol] -> STAT1; STAT2; IRF9 [B cell:nucleus]
236. JAK2 [B cell:cytosol] -> PTK2B [B cell:cytosol]
237. JAK2 [B cell:cytosol] -> PLCG1; PLCG2 [B cell:cytosol]
238. JAK2 [B cell:cytosol] -> STAT5A; STAT5B [B cell:nucleus]
239. JAK2 [B cell:cytosol] -> STAT6 [B cell:nucleus]
240. JAK2 [B cell:cytosol] -> IRS1 [B cell:cytosol]
241. JAK2 [B cell:cytosol] -> IRS2 [B cell:cytosol]
242. PTK2B [B cell:cytosol] -> MAP3K4 [B cell:cytosol]
243. MAP3K4 [B cell:cytosol] -> MAP2K6 [B cell:cytosol]
244. MAP2K6 [B cell:cytosol] -> MAPK11; MAPK12; MAPK13;MAPK14 [B cell:cytosol]
245. MAPK11; MAPK12; MAPK13;MAPK14 [B cell:cytosol] -> ATF2 [B cell:nucleus]
246. ATF2 [B cell:nucleus] -> CCL2 [B cell:cytosol]
247. TYK2 [B cell:cytosol] -> STAT3 [B cell:nucleus]
248. TYK2 [B cell:cytosol] -> STAT5A; STAT5B [B cell:nucleus]
249. TYK2 [B cell:cytosol] -> STAT1; STAT2; IRF9 [B cell:nucleus]
250. TYK2 [B cell:cytosol] -> IRS1 [B cell:cytosol]
251. TYK2 [B cell:cytosol] -> IRS2 [B cell:cytosol]
252. PTPN11 [B cell:cytosol] -> MAP3K4 [B cell:cytosol]
253. PTPN11 [B cell:cytosol] -> PTK2B [B cell:cytosol]
254. PTPN11 [B cell:cytosol] -> GRB2 [B cell:cytosol]
255. JAK3 [B cell:cytosol] -> STAT3 [B cell:nucleus]
256. JAK3 [B cell:cytosol] -> STAT5A [B cell:cytosol]
257. JAK3 [B cell:cytosol] -> IRS1 [B cell:cytosol]
258. JAK3 [B cell:cytosol] -> IRS2 [B cell:cytosol]
259. JAK3 [B cell:cytosol] -> JAK1 [B cell:cytosol]
260. STAT5A [B cell:cytosol] -> LTA [B cell:cytosol]
261. LTA [B cell:cytosol] -> Lymphotoxin-beta receptor signaling [B cell:cytosol]
262. Lymphotoxin-beta receptor signaling [B cell:cytosol] -> Immune response [B cell:cytosol]
263. FES [B cell:cytosol] -> PIK3R2;PIK3R1;PIK3R3 [B cell:cytosol]
264. NOS2 [B cell:cytosol] -> No synthesis and signaling [B cell:cytosol]
265. NOS2 [B cell:cytosol] -> L-Citrulline [B cell:cytosol]
266. NOS2 [B cell:cytosol] -> NO [B cell:cytosol]
267. No synthesis and signaling [B cell:cytosol] -> Inhibition of NO mediated signal transduction [B cell:cytosol]
268. ODC1 [B cell:nucleus] -> HCO(,3)('-) [B cell:cytosol]
269. ODC1 [B cell:nucleus] -> Putrescine [B cell:cytosol]
270. IL1RN [B cell:cytosol] -> Inflammation [B cell:cytosol]
271. RETNLB [B cell:cytosol] -> Myofibroblast differentiation [B cell:cytosol]
272. SERPINB3 [B cell:cytosol] -> Inflammation [B cell:cytosol]
273. SERPINB4 [B cell:cytosol] -> Inflammation [B cell:cytosol]
274. SOCS1 [B cell:nucleus] -> JAK1 [B cell:cytosol]
275. SOCS1 [B cell:nucleus] -> JAK2 [B cell:cytosol]
276. SOCS1 [B cell:nucleus] -> TYK2 [B cell:cytosol]
277. SPRR2B [B cell:cytosol] -> Inflammation [B cell:cytosol]
278. SCGB3A1 [B cell:cytosol] -> Inflammation [B cell:cytosol]
279. EIF2AK2 [B cell:cytosol] -> Regulation of EIF2 activity [B cell:cytosol]
280. Regulation of EIF2 activity [B cell:cytosol] -> Regulation of translation [B cell:cytosol]
281. SMAD7 [B cell:nucleus] -> TGF-beta receptor signaling [B cell:cytosol]
282. MYC [B cell:nucleus] -> ATM/ART regulation of G1/S checkpoint [B cell:cytosol]
283. MYC [B cell:nucleus] -> ODC1 [B cell:nucleus]
284. ATM/ART regulation of G1/S checkpoint [B cell:cytosol] -> Cell cycle regulation [B cell:cytosol]
285. CDKN1A [B cell:cytosol] -> ATM/ART regulation of G1/S checkpoint [B cell:cytosol]
286. SPHK1 [B cell:cytosol] -> MUC5AC [B cell:cytosol]
287. RPS6KA1 [B cell:cytosol] -> NFKBIA [B cell:cytosol]
288. RPS6KA1 [B cell:cytosol] -> NFKBIB [B cell:cytosol]
289. NFKBIA [B cell:cytosol] -> RELA;REL; NFKB1;RELB; NFKB2 [B cell:nucleus]
290. NFKBIB [B cell:cytosol] -> RELA;REL; NFKB1;RELB; NFKB2 [B cell:nucleus]
291. RAF1 [B cell:cytosol] -> MAP2K1 [B cell:cytosol]
292. RAF1 [B cell:cytosol] -> MAP2K2 [B cell:cytosol]
293. MAP2K1 [B cell:cytosol] -> MAPK1; MAPK3 [B cell:cytosol]
294. MAP2K2 [B cell:cytosol] -> MAPK1; MAPK3 [B cell:cytosol]
295. IFNG [B cell:extracellular] -> IFNGR1; IFNGR2 [B cell:membrane]
296. IFNGR1; IFNGR2 [B cell:membrane] -> STAT1; STAT2; IRF9 [B cell:nucleus]
297. IFNGR1; IFNGR2 [B cell:membrane] -> JAK1 [B cell:cytosol]
298. IFNGR1; IFNGR2 [B cell:membrane] -> JAK2 [B cell:cytosol]
299. IFNGR1; IFNGR2 [B cell:membrane] -> MAP3K1 [B cell:cytosol]
300. IFNGR1; IFNGR2 [B cell:membrane] -> CBL [B cell:cytosol]
301. MAP3K1 [B cell:cytosol] -> MAP2K3 [B cell:cytosol]
302. MAP3K1 [B cell:cytosol] -> MAP2K4 [B cell:cytosol]
303. MAP3K1 [B cell:cytosol] -> MAP2K1 [B cell:cytosol]
304. MAP2K3 [B cell:cytosol] -> MAPK11; MAPK12; MAPK13;MAPK14 [B cell:cytosol]
305. MAP2K4 [B cell:cytosol] -> MAPK8 [B cell:cytosol]
306. MAP2K4 [B cell:cytosol] -> MAPK9 [B cell:cytosol]
307. MAPK8 [B cell:cytosol] -> JUN [B cell:nucleus]
308. JUN [B cell:nucleus] -> CCL2 [B cell:cytosol]
309. JUN [B cell:nucleus] -> CCND2 [B cell:cytosol]
310. JUN [B cell:nucleus] -> FASLG [B cell:cytosol]
311. JUN [B cell:nucleus] -> FAS [B cell:cytosol]
312. JUN [B cell:nucleus] -> ICAM1 [B cell:cytosol]
313. JUN [B cell:nucleus] -> IL6 [B cell:cytosol]
314. JUN [B cell:nucleus] -> CXCL8 [B cell:cytosol]
315. CCND2 [B cell:cytosol] -> Regulation of G1/S translation [B cell:cytosol]
316. FASLG [B cell:cytosol] -> FAS [B cell:cytosol]
317. FAS [B cell:cytosol] -> FAS signaling cascades [B cell:cytosol]
318. FAS signaling cascades [B cell:cytosol] -> Apoptosis [B cell:cytosol]
319. MAPK9 [B cell:cytosol] -> JUN [B cell:nucleus]
320. CBL [B cell:cytosol] -> PIK3R2;PIK3R1;PIK3R3 [B cell:cytosol]
321. CBL [B cell:cytosol] -> CRKL [B cell:cytosol]
322. CRKL [B cell:cytosol] -> RAPGEF1 [B cell:cytosol]
323. RAPGEF1 [B cell:cytosol] -> RAP1A [B cell:cytosol]
324. RAP1A [B cell:cytosol] -> Inhibition of cell proliferation [B cell:cytosol]
325. MMP8 [B cell:extracellular] -> IL13RA2 [B cell:membrane]
326. CD81 [B cell:membrane] -> CD19 [B cell:membrane]
327. CD19 [B cell:membrane] -> PIK3R2;PIK3R1;PIK3R3 [B cell:cytosol]
328. CD19 [B cell:membrane] -> VAV1 [B cell:cytosol]
329. CD19 [B cell:membrane] -> VAV2 [B cell:cytosol]
330. CR2 [B cell:membrane] -> CD19 [B cell:membrane]
331. PTPRC [B cell:membrane] -> CD22 [B cell:membrane]
332. PTPRC [B cell:membrane] -> LYN [B cell:cytosol]
333. CD22 [B cell:membrane] -> PTPN6 [B cell:cytosol]
334. PTPN6 [B cell:cytosol] -> LYN [B cell:cytosol]
335. PTPN6 [B cell:cytosol] -> STAT6 [B cell:nucleus]
336. LYN [B cell:cytosol] -> BTK [B cell:cytosol]
337. LYN [B cell:cytosol] -> CD19 [B cell:membrane]
338. LYN [B cell:cytosol] -> CD22 [B cell:membrane]
339. LYN [B cell:cytosol] -> CD79A;CD79B [B cell:membrane]
340. LYN [B cell:cytosol] -> FCGR2B [B cell:membrane]
341. LYN [B cell:cytosol] -> SYK [B cell:cytosol]
342. LYN [B cell:cytosol] -> PLCG1; PLCG2 [B cell:cytosol]
343. LYN [B cell:cytosol] -> PIK3R2;PIK3R1;PIK3R3 [B cell:cytosol]
344. CD79A;CD79B [B cell:membrane] -> LYN [B cell:cytosol]
345. CD79A;CD79B [B cell:membrane] -> SYK [B cell:cytosol]
346. FCGR2B [B cell:membrane] -> INPP5D [B cell:cytosol]
347. Sphingomyelin [B cell:membrane] -> Choline phosphate [B cell:cytosol]
348. Sphingomyelin [B cell:membrane] -> N-Acylsphingosine [B cell:cytosol]
349. SOCS5 [B cell:cytosol] -> IL2RG; IL4R; IL13RA1 [B cell:membrane]
350. Ceramides cytoplasm [B cell:cytosol] -> CD40LG [B cell:membrane]
351. CD40LG [B cell:membrane] -> CD40 [B cell:membrane]
352. CD40LG [B cell:membrane] -> TP53 [B cell:cytosol]
353. CD40 [B cell:membrane] -> JAK2 [B cell:cytosol]
354. CD40 [B cell:membrane] -> JAK3 [B cell:cytosol]
355. CD40 [B cell:membrane] -> LYN [B cell:cytosol]
356. CD40 [B cell:membrane] -> TRAF2 [B cell:cytosol]
357. CD40 [B cell:membrane] -> TRAF3 [B cell:cytosol]
358. CD40 [B cell:membrane] -> TRAF5 [B cell:cytosol]
359. CD40 [B cell:membrane] -> TRAF6 [B cell:cytosol]
360. CD40 [B cell:membrane] -> CBL [B cell:cytosol]
361. TRAF2 [B cell:cytosol] -> MAP3K1 [B cell:cytosol]
362. TRAF2 [B cell:cytosol] -> MAP3K14 [B cell:cytosol]
363. TRAF2 [B cell:cytosol] -> TRAF1 [B cell:cytosol]
364. TRAF2 [B cell:cytosol] -> TRAF6 [B cell:cytosol]
365. MAP3K14 [B cell:cytosol] -> CHUK;IKBKB [B cell:cytosol]
366. TRAF1 [B cell:cytosol] -> TRAF3IP2 [B cell:cytosol]
367. TRAF3IP2 [B cell:cytosol] -> MAP3K7 [B cell:cytosol]
368. TRAF6 [B cell:cytosol] -> MAP3K14 [B cell:cytosol]
369. TRAF6 [B cell:cytosol] -> CBL [B cell:cytosol]
370. TRAF3 [B cell:cytosol] -> TRAF3IP2 [B cell:cytosol]
371. TRAF3 [B cell:cytosol] -> MAP3K1 [B cell:cytosol]
372. TRAF5 [B cell:cytosol] -> TRAF3IP2 [B cell:cytosol]
373. TRAF5 [B cell:cytosol] -> MAP3K14 [B cell:cytosol]
374. TP53 [B cell:cytosol] -> SMPD1 [B cell:cytosol]
375. SMPD1 [B cell:cytosol] -> Choline phosphate [B cell:cytosol]
376. SMPD1 [B cell:cytosol] -> N-Acylsphingosine [B cell:cytosol]
377. PTEN [B cell:cytosol] -> PtdIns(4,5)P2 [B cell:cytosol]
378. Ca('2+) [B cell:endoplasmic reticulum] -> Ca('2+) [B cell:cytosol]
379. FANCC [B cell:cytosol] -> STAT1; STAT2; IRF9 [B cell:nucleus]
380. IGHJ1;IGHJ2;IGHJ3;IGHJ4;IGHJ5;IGHJ6;IGHM;IGK;IGKC;IGKJ@;IGKV@;IGL;IGLJ@;IGLV@ [B cell:membrane] -> CD79A;CD79B [B cell:membrane]
381. CREBBP [B cell:nucleus] -> STAT1; STAT2; IRF9 [B cell:nucleus]
382. BRCA1 [B cell:nucleus] -> STAT1; STAT2; IRF9 [B cell:nucleus]
383. EP300 [B cell:nucleus] -> STAT1; STAT2; IRF9 [B cell:nucleus]
384. MCM5 [B cell:nucleus] -> STAT1; STAT2; IRF9 [B cell:nucleus]
385. L-Arginine [B cell:cytosol] -> L-Citrulline [B cell:cytosol]
386. L-Arginine [B cell:cytosol] -> L-Ornithine [B cell:cytosol]
387. L-Arginine [B cell:cytosol] -> NO [B cell:cytosol]
388. L-Arginine [B cell:cytosol] -> Urea [B cell:cytosol]
389. O(,2) [B cell:cytosol] -> L-Citrulline [B cell:cytosol]
390. O(,2) [B cell:cytosol] -> NO [B cell:cytosol]
391. RELA;RELB; NFKB2; NFKB1;REL [B cell:cytosol] -> Anti-apoptotic TNFs/NF-kB/Bcl-2 pathway [B cell:cytosol]
392. RELA;RELB; NFKB2; NFKB1;REL [B cell:cytosol] -> B cell proliferation [B cell:cytosol]
393. Anti-apoptotic TNFs/NF-kB/Bcl-2 pathway [B cell:cytosol] -> Cell survival [B cell:cytosol]
394. Chitinase 3L3 [B cell:cytosol] -> Inflammation [B cell:cytosol]

Genes: IFNG, IL13, MMP8, IL4, IL2RG, IL4R, CD19, CR2, CD22, PTPRC, CD79A, CD79B, CD81, FCGR2B, IGHJ1, IGHJ2, IGHJ3, IGHJ4, IGHJ5, IGHJ6, IGHM, IGK, IGKC, IGKJ, IGKV@, IGL, IGLJ, IGLV@, CD40, CD40LG, IFNGR1, IFNGR2, IL13RA1, IL13RA2, MAPK1, MAPK3, PRKCB, AKT1, AKT2, AKT3, BAD, GSK3B, BLNK, PLCG1, PLCG2, SYK, BCL10, IKBKG, MAP3K7, BTK, CARD11, MALT1, PIK3R2, PIK3R1, PIK3R3, VAV1, VAV2, PTPN6, LYN, CDC42, CALM1, CALM2, CALM3, PPP3CA, PPP3CB, PPP3CC, INPP5D, GRB2, SOS1, SOS2, HRAS, CHUK, IKBKB, PDPK1, RPS6KB1, PIK3CB, PIK3CD, PIK3CA, PTEN, RAC1, SHC1, TNFAIP3, CCL2, SMPD1, BCL2L1, FCER2, JAK2, JAK3, TRAF2, TRAF3, TRAF5, TRAF6, CBL, TP53, CD80, CD86, TRAF3IP2, PTGS2, CCND2, FASLG, FAS, ICAM1, IL6, CXCL8, STAT5A, MAPK8, MAPK9, MAP2K3, MAPK11, MAPK12, MAPK13, MAPK14, MAP2K4, MAP3K1, RELA, RELB, NFKB2, NFKB1, REL, CFLAR, MAP3K14, CDKN1B, LTA, TRAF1, PRKCA, PRKCD, AFAP1, SRC, RAPGEF1, RAP1A, CAMK2A, CAMK2B, CAMK2D, CAMK2G, CRKL, FANCC, JAK1, SOCS1, EIF2AK2, CDKN1A, PTK2B, MAP2K1, MAP2K6, MAP3K4, PTPN11, ALOX15, ARG1, CCL17, CCL23, COL1A2, CCL11, CCL26, HSD3B1, IGHE, IGHG4, NOS2, IL1RN, TYK2, RETNLB, SERPINB3, SERPINB4, SPRR2B, FOXJ1, SCGB3A1, PRKCE, ADCY1, SPHK1, RAF1, IRS1, IRS2, MAP2K2, PRKCZ, MUC5AC, RPS6KA1, NFKBIA, NFKBIB, FES, IGHG1, SOCS5, MTOR, ITPR1, ITPR2, ITPR3, BCL2, NFATC2, BCL6, EGR1, ELK1, NFKBIE, ATF2, STAT3, JUN, IRF1, BRCA1, STAT1, STAT2, IRF9, CEBPB, CREBBP, SMAD7, MYC, MCM5, EP300, STAT5B, STAT6, ODC1, GATA3